Text mining of the figure suggests these Drosophila melanogaster genes: hth, exd, Scr, sage, fkh, CrebA, hkb, klar, crb, cr-b, PH4alphaSG2

Caption: Scr/Exd/Hth complex induces expression of several early transcription factor genes, including sage, fkh, CrebA, and Hkb. Some of these transcription factors regulate their own expression as well as the expression of other early transcription factor genes. They also regulate downstream factors involved in morphogenesis and physiological function. Fkh is required to maintain its own expression as well as the expression of Sage and CrebA. Fkh regulates unknown targets to mediate the cell shape changes required for secretory cells to internalize and form tubes. It also regulates genes required for secretory cells to survive. Sage works with Fkh to maintain its own expression and the expression of two downstream enzyme-encoding genes, PH4αSG1 (indirectly) and PH4αSG2 (directly). These enzymes are required to modify target proteins that form the luminal fibrillar matrix that keeps the lumen open and uniform. CrebA regulates expression of the secretory pathway component genes (SPCGs), which are expressed to high levels in the salivary gland. High-level expression of the SPCGs mediates the high level of secretory activity characteristic of this tissue. Hkb regulates klar and crb to facilitate the apical membrane expansion required for tube elongation. Black arrows indicate regulatory interactions that are known or likely to be primarily transcriptional. Black dashed arrows indicate interactions that are primarily post-transcriptional.
Paper: From fate to function: the Drosophila trachea and salivary gland as models for tubulogenesis. Bilal E. Kerman, et al. Differentiation. ;74(7):326-348. PMC2827874, F11
Pathway figure: Scr/Exd/Hth complex induces expression of several early transcription factor genes, including sage, fkh, CrebA, and Hkb
